hydrogen production V

Organism: Escherichia coli K-12 MG1655
Source: EcoCyc 27.1

Identifier: PWY-6772
Pathway class: Hydrogen Production
Part of: mixed acid fermentation

Reactions in order:
1. H+ + formate => CO2 + H2 (FHLMULTI-RXN)
   enzyme: formate hydrogenlyase complex, encoded by hycD (b2722) + hycC (b2723) + hycF (b2720) + hycG (b2719) + hycB (b2724) + hycE (b2721) + fdhF (b4079); cofactors: bis(guanylyl molybdopterin cofactor), [4Fe-4S] iron-sulfur cluster; evidence: experimental, PMID 25157147, 20405029

Genes (8): hycD, hycC, hycF, hycG, hycB, hycE, fdhF, fdx
